Phosphatidylethanolamine biosynthesis in Escherichia coli O139:H28 (strain E24377A / ETEC)

Class: Phospholipid metabolism

Sub-pathway: phosphatidylethanolamine from CDP-diacylglycerol
Step 2 of 2: Phosphatidylserine decarboxylase proenzyme, gene psd (EcE24377A_4717), UniProt A7ZV31, EC 4.1.1.65
  a 1,2-diacyl-sn-glycero-3-phospho-L-serine + H(+) = a 1,2-diacyl-sn-glycero-3-phosphoethanolamine + CO2 [RHEA:20828]
  Cofactors: pyruvate
  Location: Cell membrane; Peripheral membrane protein
  Evidence for the pathway: by sequence model
